MNXR193538: reaction in the MetaNetX namespace

Reaction: UDP + beta-D-GlcNAc-(1->4)-alpha-D-GlcNAc-PP-undecaprenol + H(+) = UDP-N-acetyl-alpha-D-glucosamine + N-acetyl-alpha-D-glucosaminyl-di-trans,octa-cis-undecaprenyl diphosphate
Mass and charge balanced.
Compounds:
- UDP (MNXM1102128; chebi:58223), C9H11N2O12P2, charge -3, SMILES O=C1C=CN([C@@H]2O[C@H](COP(=O)([O-])OP(=O)([O-])[O-])[C@@H](O)[C@H]2O)C(=O)N1
- beta-D-GlcNAc-(1->4)-alpha-D-GlcNAc-PP-undecaprenol (MNXM1132603; metacycM:CPD-23872), C71H116N2O17P2, charge -2, SMILES CC(=O)N[C@H]1[C@@H](OP(=O)([O-])OP(=O)([O-])OC/C=C(/C)CC/C=C(/C)CC/C=C(/C)CC/C=C(/C)CC/C=C(/C)CC/C=C(/C)CC/C=C(/C)CC/C=C(/C)CC/C=C(/C)CC/C=C(/C)CCC=C(C)C)O[C@H](CO)[C@@H](O[C@@H]2O[C@H](CO)[C@@H](O)[C@H](O)[C@H]2NC(C)=O)[C@@H]1O
- H(+) (MNXM1; mnx:PROTON), H, charge 1, SMILES [H+]
- UDP-N-acetyl-alpha-D-glucosamine (MNXM1104529; chebi:57705), C17H25N3O17P2, charge -2, SMILES CC(=O)N[C@H]1[C@@H](OP(=O)([O-])OP(=O)([O-])OC[C@H]2O[C@@H](N3C=CC(=O)NC3=O)[C@H](O)[C@@H]2O)O[C@H](CO)[C@@H](O)[C@@H]1O
- N-acetyl-alpha-D-glucosaminyl-di-trans,octa-cis-undecaprenyl diphosphate (MNXM1363754; chebi:62959), C63H103NO12P2, charge -2, SMILES CC(=O)N[C@H]1[C@@H](OP(=O)([O-])OP(=O)([O-])OC/C=C(/C)CC/C=C(/C)CC/C=C(/C)CC/C=C(/C)CC/C=C(/C)CC/C=C(/C)CC/C=C(/C)CC/C=C(/C)CC/C=C(\C)CC/C=C(\C)CCC=C(C)C)O[C@H](CO)[C@@H](O)[C@@H]1O
EC numbers: 2.4.1

The same reaction in each source database:
- MetaCyc RXN-21929: UDP-N-acetyl-alpha-D-glucosamine + alpha-D-GlcNAc-PP-Und => UDP + beta-D-GlcNAc-(1->4)-alpha-D-GlcNAc-PP-undecaprenol + H+
